Pathway: phosphatidylglycerol biosynthesis
Organism: Pectobacterium atrosepticum (strain SCRI 1043 / ATCC BAA-672) (Erwinia carotovora subsp. atroseptica)

Class: Phospholipid metabolism

Sub-pathway: phosphatidylglycerol from CDP-diacylglycerol
Step 1 of 2: CDP-diacylglycerol--glycerol-3-phosphate 3-phosphatidyltransferase, gene pgsA (ECA2880), UniProt Q6D364, EC 2.7.8.5
  a CDP-1,2-diacyl-sn-glycerol + sn-glycerol 3-phosphate = a 1,2-diacyl-sn-glycero-3-phospho-(1'-sn-glycero-3'-phosphate) + CMP + H(+) [RHEA:12593]
  Location: Cell inner membrane; Multi-pass membrane protein
  Function: Catalyzes the conversion of cytidine diphosphate diacylglycerol (CDP-DG) and glycerol 3-phosphate into phosphatidylglycerol. Essential for the synthesis of anionic phospholipids, thereby playing a role in balancing the ratio of zwitterionic and anionic phospholipids, which is thought to be important for normal membrane function.
  Evidence for the pathway: by sequence model
